Behenoyl-ACPs (cpd22441) in ModelSEED biochemistry

formula C36H68N3O9PR2S, charge 0; SMILES *[NH2+][C@@H](COP(=O)([O-])OCC(C)(C)[C@@H](O)C(=O)NCCC(=O)NCCSC(=O)CCCCCCCCCCCCCCCCCCCCC)C(*)=O

Synonyms: Behenoyl-PpsAE; O-(S-docosanoylpantetheine-4'-phosphoryl)-L-serine residue; a behenoyl-[(phenol)carboxyphthiodiolenone synthase]; a behenoyl-[acp]

MetaCyc Behenoyl-ACPs, Behenoyl-PpsAE; ChEBI 142238

Formed in:
- NADH + H+ + a trans-docos-2-enoyl-[acp] <=> NAD + Behenoyl-ACPs (rxn26669, EC 2.3.1.-)
- ACP + (behenoyl)adenylate <=> AMP + H+ + Behenoyl-ACPs (rxn40520)
- ATP + Docosanoate + ACP <=> PPi + AMP + Behenoyl-ACPs (rxn42734)
Consumed in:
- H+ + Malonyl-CoA + Behenoyl-ACPs <=> CoA + CO2 + 3-oxo-lignoceroyl-ACPs (rxn26670, EC 2.3.1.-)
- 5 NADPH + 10 H+ + 3 Malonyl-CoA + Behenoyl-ACPs <=> 2 H2O + 5 NADP + 5 CoA + 5 CO2 + C34-carboxyphthiodiolenone-PpsAE (rxn48082)